Caption: Model overview. represents the synaptic space, where active synapses release glutamate and K+, and is the astrocyte intracellular space, where K+ enters the astrocyte through the Na-K pump, NKCC, and KirAS channels. Na+ enters via NKCC and exits via the Na-K pump. Glutamate binds to metabotropic receptors on the astrocyte endfoot, effecting IP3 production inside the astrocyte wall, which leads to release of Ca2+ from internal stores, causing EET production. Ca2+ and EET open BK channels at the perivascular endfoot, releasing K+ into the perivascular space . Meanwhile, buildup of intracellular K+ in the astrocyte results in K+ efflux through the perivascular endfoot KirAV channel. is the arteriole smooth muscle cell intracellular space, where KirSMC channels are activated by the increase in extracellular K+. The resulting drop in membrane potential closes Ca2+ channels, which reduces Ca2+ influx, leading to SMC relaxation and arteriole dilation (strain, ϵ). The arteriole dilation (ϵ) stretches the membrane of the enclosing astrocyte perivascular endfoot, which activates Ca2+ influx through TRPV4 channels. The prohibition sign on the channel is meant to indicate the inhibition mechanism of the channel, as the TRPV4 channel is inhibited by intracellular and extracellular Ca2+. Note that the diagram here is not to scale. The perivascular endfoot is actually wrapped around the arteriole, but here we show them separated to make clear the ion flow at the endfoot-vessel interface. Dashed arrows indicate ion movement; solid arrows indicate causal relationships, and dotted arrows indicate inhibition. Thin dashed arrows in astrocyte Kir channels indicate the ion flux direction at baseline or, in the vessel Kir, the change in flux direction when extracellular K+ reaches over 15 mM. The potassium signaling pathway is highlighted by blue arrows. To see this figure in color, go online.
Paper: Potassium Buffering in the Neurovascular Unit: Models and Sensitivity Analysis. Alexandra Witthoft, et al. Biophys J. 2013 Nov 5;105(9):2046-2054. PMC3824545, F1
Pathway figure: Model overview
